Degeneration of dopaminergic neurons of the nigrostriatal pathway leads to Neuroinflammation
Key event relationship 907, AOP-Wiki
Upstream event: Degeneration of dopaminergic neurons of the nigrostriatal pathway
Downstream event: Neuroinflammation

Part of:
- Inhibition of the mitochondrial complex I of nigro-striatal neurons leads to parkinsonian motor deficits (AOP 3)

Description:
Several chemokines and chemokines receptors (fraktalkine, CD200) control the neuron-microglia interactions and a loss of this control on the side of neurons can trigger microglial reactivity without any further positive signal required (Blank and Prinz, 2013; Chapman et al., 2000; Streit et al., 2001). Upon neuronal injury, signals termed “Damage-Associated Molecular Patterns (DAMPs)” are released by damaged neurons to promote microglial reactivity (Marin-Teva et al., 2011; Katsumoto et al., 2014). These are for instance detected by Toll-like receptors (TLRs) (for review, see Hayward and Lee, 2014). TLR-2 functions as a master sensing receptor to detect neuronal death and tissue damage in many different neurological conditions including nerve transection injury, traumatic brain injury and hippocampal excitotoxicity (Hayward and Lee, 2014). Astrocytes, the other cellular actor of neuroinflammation besides microglia (Ranshoff and Brown, 2012) are also able to sense tissue injury via e.g. TLR-3 (Farina et al., 2007; Rossi, 2015), and neuronal injury can result in astrocytic activation (Efremova, 2015).
The SNpc can be particularly vulnarable to the inflammatory process; its contains more microglia than astrocytes when compared with other areas of the brain and this can promote stronger neuroinfammation (Mena et al. 2008, Kim et al. 2000).

Biological plausibility:
Kreutzberg and coworkers (1995, 1996) showed that neuronal injury generally leads to activation of microglia and astrocytes. This is a general phenomenon: for instance it is always observed in ischemic damage (stroke; often in the form of glial activation following neuronal injury (Villa 2007)) as well as in stab or freeze injuries (Allahyari and Garcia, 2015). It is also observed regularly when neurons are killed by highly specific neurotoxicants that do not affect glia directly, such as injection of quinolinic acid or of 6-hydroxydopamine into the striatum (Hernandez-Baltazar et al., 2013; Arlicot et al., 2014). The vicious circle of neuronal injury triggering glial activation and glial activation triggering/enhancing neurodegeneration is often assumed to be a key element in the pathogenesis of neurodegenerative diseases, not just PD, but also Alzheimer's disease, prion disease and many others(Hirsch and Hunot, 2009; Tansey and Goldberg, 2009; Griffin et al., 1998; McGeer and Mc Geer, 1998; Blasko et al., 2004; Cacquevel et al., 2004; Rubio-Perez and Morillas-Ruiz, 2012; Thundyil and Lim, 2014; Barbeito et al., 2010).
Innate immune system, mainly microglia and astrocytes is primary involved in Parkinson's disease the(Lucin et al. 2009, Glass et al. 20101, Rocha et al. 2012), and neurons are knowns to actively regulate the microglia response to stress (Mott et al. 2004, Cardona et al. 2006). Presence of reactive microglia has been observed in post-mortem brain tissue from PD patients or in people following intoxication with MPTP as well as in animal models of PD (McGeer et al. 1988, Langston et al. 1999, McGeer et al. 2003, Czlonkowska et al. 1996, Walsh et al. 2011). In co-cultures of neurons and microglia neuronal damage/cell death triggers microglia activation that potentiates MPTP-induced neuronal injury (Gao et al. 2003).

Empirical evidence:
MPP+: The chemokine fractalkine (regulating neuron-glia interactions) was found to be released by neurons after unilateral injection of MPP+ in substantia nigra. It induced microglial activation by binding on the microglial receptor CXCR1 (Shan et al., 2011). Similarly, in chronically MPTP- injected macaques, metalloproteinases-9 (MMP-9) released by injured neurons favor glial activation (Annese et al., 2015). Advanced glycation endproducts (AGEs), which are endproducts of reactions involving ROS, colocalized with DAergic neurons 2 days post last MPTP injection, suggesting neuronal injury (Teismann et al., 2012). In contrast, the receptors for AGEs (RAGEs) were found on microglial cells and astrocytes (Teismann et al., 2012). RAGE can activate NF-kappaB, the transcription factor involved in the inflammatory response (Abdelsalam and Safar, 2015). Ablation of RAGE proved to be protective against MPTP-induced decreases of TH+ neurons, by decreasing NF-kappaB p65 nuclear translocation and by mitigating microglia and astrocyte reactivities (Teismann et al., 2012).
Rotenone: Rotenone-induced neurotoxicity was less pronounced in neuron-enriched cultures, than in neuron-glia co-cultures (Gao et al., 2002), sugggesting that neuron-glia interactions are critical for rotenone-induced neurodegeneration. Indeed, CD200-CD200R signaling regulates neuron-glia interactions and holds microglia in a quiescent state (Biber et al., 2007). Therefore, inhibition of CD200R by blocking antibodies increased rotenone-induced DA neurotoxicity in neuron-glia mesencephalic co-cultures (Wang et al., 2011). Aging is associated with a decrease of CD200 expression (Wang et al., 2011) and deficits in neuronal CD200 production is also observed in several animal models of Parkinson’s disease (Sung et al., 2012 ; Wang et al., 2011 ; Zhang et al., 2011). Inhibition of RAGE, which is upregulated in the striatum following rotenone exposure and in response to neuroinflammation, decreases rotenone-induced apoptosis by decreasing mitochondrial cytochrome c release and caspase-3 activation and suppresses NF-kappaB activation, as well as the downstream inflammatory markers TNF-alpha, i-NOS and myeloperoxidase (Abdelsalam and Safar, 2015), showing again intermingled links between neuronal injury/death and neuroinflammation.

Uncertainties and inconsistencies:
• Triggering of glia by injured neurons may not necessarily be due to the damage of neurons, but it may also be due to released synuclein (Sanchez-Guajardo, 2010)
• In a AAV alpha-synucleinoptahy model, it was shown that cytoskeletal perturbation and accumulation of alpha-synuclein were sufficient to induce microglial reactivity, suggesting that neuroinflammation appears early in the disease process and is not a result triggered by cell death (Chung et al., 2009)
• Direct effects of toxicants on glia cannot be completely excluded. They have been reported for most toxicants in one or the other publication (rotenone, paraquat, MPP+) (Zhang et al., 2014; Rappold et al., 2011; Brooks et al., 1989). The overwhelming evidence speaks against such effects for rotenone and MPP+ (Klintworth et al., 2009), but for paraquat there is evidence of direct interaction with microglial membrane NADPH oxidase (Rappold et al., 2011).

Quantitative understanding:
Some examples of quantitative relationships between KEup and KEdown are given below. For KEdown Neuroinflammation, only the features measured are cited, as neuroinflammation is a complex KE involving several cell types and measured by changes in the expression /release of several markers
KE upstream Degeneration of DAergic nigrostriatal pathway | KE downstream Neuro-inflammation | Compound | Reference | Comment
| | | |
about 25 % decrease of TH+ neurons 24h-72h post-injection | Microglial and astroglial reactivities in substantia nigra and striatum | MPTP 20mg/kg i.p. 4 injections at 2h intervals | Annese et al., 2013 | MMP-9 released by neurons as trigger of neuroinflammation
about 60% decrease of TH+ neurons in subt nigra and of DA terminals in striatum 7days post-injection | increase in ED1+ cells (macrophagic microglia or invading monocytes) | MPTP 20 mg/kg i.p. 4 injections at 2h intervals | Chung et al., 2013 | MMP-3-induced disruption of BBB
about 50% decrease of TH+ neurons | microglial and astroglial reactivity in substantia nigra and striatum | MPTP 30mg/kg i.p. each day during 5 days | Teisman et al., 2012 | RAGE as trigger of neuroinfl.
about 50% decrease of DA content in striatum | increase of TNF-alpha (about 5X) and of i-NOS (about 8X) in striatum | Rotenone 1.5mg/kg s.c. for 21 days | Abdesalam and Safar, 2015 |

Taxonomic applicability:
Beside the rodent models, the concept of vicious circle with neuronal injury leading to neuroinflammation and neuroinflammation triggering or enhancing neurodegeneration is described in several neurodegenerative diseases in human, without any sex restriction (Hirsch and Hunot, 2009; Tansey and Goldberg, 2009; Griffin et al., 1998; McGeer and Mc Geer, 1998; Blasko et al., 2004; Cacquevel et al., 2004; Rubio-Perez and Morillas-Ruiz, 2012; Thundyil and Lim, 2014; Barbeito et al., 2010). Aging is an aggravating factor and increases the risk for developing a neurodegenerative disease (Kawas et al., 2000; Blasko et al., 2004).

References:
Abdelsalam RM, Safar MM. 2015. Neuroprotective effects of vildagliptin in rat rotenone Parkinson's disease model: role of RAGE-NFkappaB and Nrf2-antioxidant signaling pathways. J Neurochem 133(5): 700-707.
Allahyari RV, Garcia AD. 2015. Triggering Reactive Gliosis In Vivo by a Forebrain Stab Injury. Journal of visualized experiments : JoVE(100): e52825.
Annese V, Herrero MT, Di Pentima M, Gomez A, Lombardi L, Ros CM, et al. 2015. Metalloproteinase-9 contributes to inflammatory glia activation and nigro-striatal pathway degeneration in both mouse and monkey models of 1-methyl-4-phenyl-1,2,3,6-tetrahydropyridine (MPTP)-induced Parkinsonism. Brain structure & function 220(2): 703-727.
Arlicot N, Tronel C, Bodard S, Garreau L, de la Crompe B, Vandevelde I, et al. 2014. Translocator protein (18 kDa) mapping with [125I]-CLINDE in the quinolinic acid rat model of excitotoxicity: a longitudinal comparison with microglial activation, astrogliosis, and neuronal death. Molecular imaging 13: 4-11.
Barbeito AG, Mesci P, Boillee S. 2010. Motor neuron-immune interactions: the vicious circle of ALS. J Neural Transm 117(8): 981-1000.
Biber K, Neumann H, Inoue K, Boddeke HW. 2007. Neuronal 'On' and 'Off' signals control microglia. Trends Neurosci 30(11): 596-602.
Blank T, Prinz M. 2013. Microglia as modulators of cognition and neuropsychiatric disorders. Glia 61(1): 62-70.
Blasko I, Stampfer-Kountchev M, Robatscher P, Veerhuis R, Eikelenboom P, Grubeck-Loebenstein B. 2004. How chronic inflammation can affect the brain and support the development of Alzheimer's disease in old age: the role of microglia and astrocytes. Aging cell 3(4): 169-176.
Brooks WJ, Jarvis MF, Wagner GC. 1989. Astrocytes as a primary locus for the conversion MPTP into MPP+. J Neural Transm 76(1): 1-12.
Cacquevel M, Lebeurrier N, Cheenne S, Vivien D. 2004. Cytokines in neuroinflammation and Alzheimer's disease. Curr Drug Targets 5(6): 529-534.
Cardona AE, Pioro EP, Sasse ME et al (2006) Control of microglial neurotoxicity by the fractalkine receptor. Nat Neurosci 9:917–924.
Chung CY, Koprich JB, Siddiqi H, Isacson O. 2009. Dynamic changes in presynaptic and axonal transport proteins combined with striatal neuroinflammation precede dopaminergic neuronal loss in a rat model of AAV alpha-synucleinopathy. J Neurosci 29(11): 3365-3373.
Cicchetti F, Lapointe N, Roberge-Tremblay A, Saint-Pierre M, Jimenez L, Ficke BW, et al. 2005. Systemic exposure to paraquat and maneb models early Parkinson's disease in young adult rats. Neurobiol Dis 20(2): 360-371.
Chapman GA, Moores K, Harrison D, Campbell CA, Stewart BR, Strijbos PJLM. 2000. Fractalkine Cleavage from Neuronal Membrans Represents an Acute Event in Inflammatory Response to Excitotoxic Brain Damage. J Neurosc 20 RC87: 1-5.
Czerniczyniec A, Lanza EM, Karadayian AG, Bustamante J, Lores-Arnaiz S. 2015. Impairment of striatal mitochondrial function by acute paraquat poisoning. Journal of bioenergetics and biomembranes 47(5): 395-408.
Efremova L, Schildknecht S, Adam M, Pape R, Gutbier S, Hanf B, et al. 2015. Prevention of the degeneration of human dopaminergic neurons in an astrocyte co-culture system allowing endogenous drug metabolism. Br J Pharmacol 172(16): 4119-4132.
Farina C, Aloisi F, Meinl E. 2007. Astrocytes are active players in cerebral innate immunity. Trends Immunol 28(3): 138-145.
Gao HM, Hong JS, Zhang W, Liu B. 2002. Distinct role for microglia in rotenone-induced degeneration of dopaminergic neurons. J Neurosci 22(3): 782-790.
Gao H, Liu B, Zhang W, Hong J (2003) Critical role of microglial NADPH oxidase-derived free radicals in the in vitro MPTP model of Parkinson’s disease. FASEB J 17:1954–1956. doi:10.1096/fj.03-0109fje.
Glass CK, Saijo K, Winner B et al (2010) Mechanisms underlying inflammation in neurodegeneration. Cell 140:918–934. doi:10.1016/j.cell.2010.02.016.
Czlonkowska A, Kohutnicka M, Kurkowska-Jastrzebska I, Czlonkowski A (1996) Microglial reaction in MPTP (1-methyl-4-phenyl-1,2,3,6-tetrahydropyridine) induced Parkinson’s disease mice model. Neurodegeneration 5:137–143.
Griffin WS, Sheng JG, Royston MC, Gentleman SM, McKenzie JE, Graham DI, et al. 1998. Glial-neuronal interactions in Alzheimer's disease: the potential role of a 'cytokine cycle' in disease progression. Brain Pathol 8(1): 65-72.
Hayward JH, Lee SJ. 2014. A Decade of Research on TLR2 Discovering Its Pivotal Role in Glial Activation and Neuroinflammation in Neurodegenerative Diseases. Experimental neurobiology 23(2): 138-147.
Hernandez-Baltazar D, Mendoza-Garrido ME, Martinez-Fong D. 2013. Activation of GSK-3beta and caspase-3 occurs in Nigral dopamine neurons during the development of apoptosis activated by a striatal injection of 6-hydroxydopamine. PLoS One 8(8): e70951.
Hirsch EC, Hunot S. 2009. Neuroinflammation in Parkinson's disease: a target for neuroprotection? Lancet Neurol 8(4): 382-397.
Katsumoto A, Lu H, Miranda AS, Ransohoff RM. 2014. Ontogeny and functions of central nervous system macrophages. J Immunol 193(6): 2615-2621.
Kawas C, Gray S, Brookmeyer R, Fozard J, Zonderman A. 2000. Age-specific incidence rates of Alzheimer's disease: the Baltimore Longitudinal Study of Aging. Neurology 54(11): 2072-2077.
Kim WG, Mohney RP, Wilson B et al (2000) Regional difference in susceptibility to lipopolysaccharide-induced neurotoxicity in the rat brain: role of microglia. J Neurosci: Off J Soc Neurosci 20:6309–6316.
Klintworth H, Garden G, Xia Z. 2009. Rotenone and paraquat do not directly activate microglia or induce inflammatory cytokine release. Neurosci Lett 462(1): 1-5.
Kreutzberg GW. 1995. Microglia, the first line of defence in brain pathologies. Arzneimttelforsch 45: 357-360.
Kreutzberg GW. 1996. Microglia : a sensor for pathological events in the CNS. Trends Neurosci 19: 312-318.
Langston JW, Forno LS, Tetrud J et al (1999) Evidence of active nerve cell degeneration in the substantia nigra of humans years after 1-methyl-4-phenyl-1,2,3,6-tetrahydropyridine exposure. Ann Neurol 46:598–605.
Lucin KM, Wyss-Coray T (2009) Immune activation in brain aging and neurodegeneration: too much or too little? Neuron 64:110–122
Marin-Teva JL, Cuadros MA, Martin-Oliva D, Navascues J. 2011. Microglia and neuronal cell death. Neuron glia biology 7(1): 25-40.
McGeer PL, McGeer EG. 1998. Glial cell reactions in neurodegenerative diseases: Pathophysiology and therapeutic interventions. Alzheimer DisAssocDisord 12 Suppl. 2: S1-S6.
McGeer PL, Itagaki S, Boyes BE, McGeer EG (1988) Reactive microglia are positive for HLA-DR in the substantia nigra of Parkinson’s and Alzheimer's disease brains. Neurology 38:1285–1285.
McGeer PL, Schwab C, Parent A, Doudet D (2003) Presence of reactive microglia in monkey substantia nigra years after 1-methyl-4-phenyl-1,2,3,6-tetrahydropyridine administration. Ann Neurol 54:599–604. doi:10.1002/ana.10728.
Mena M a, Yébenes G d J (2008) Immune activation in brain aging and neurodegeneration: too much or too little? Neuroscientist 14:544–560. doi:10.1177/1073858408322839.
Mitra S, Chakrabarti N, Bhattacharyya A. 2011. Differential regional expression patterns of alpha-synuclein, TNF-alpha, and IL-1beta; and variable status of dopaminergic neurotoxicity in mouse brain after Paraquat treatment. J Neuroinflammation 8: 163.
Mott RT, Ait-Ghezala G, Town T et al (2004) Neuronal expression of CD22: novel mechanism for inhibiting microglial proinflammatory cytokine production. Glia 46:369–379.
Purisai MG, McCormack AL, Cumine S, Li J, Isla MZ, Di Monte DA. 2007. Microglial activation as a priming event leading to paraquat-induced dopaminergic cell degeneration. Neurobiol Dis 25(2): 392-400.
Ransohoff RM, Brown MA. 2012. Innate immunity in the central nervous system. J Clin Invest 122(4): 1164-1171.
Rappold PM, Cui M, Chesser AS, Tibbett J, Grima JC, Duan L, et al. 2011. Paraquat neurotoxicity is mediated by the dopamine transporter and organic cation transporter-3. Proc Natl Acad Sci U S A 108(51): 20766-20771.
Rocha SM, Cristovão AC, Campos FL et al (2012) Astrocyte-derived GDNF is a potent inhibitor of microglial activation. Neurobiol Dis 47:407–415. doi:10.1016/j.nbd.2012.04.014
Rossi D. 2015. Astrocyte physiopathology: At the crossroads of intercellular networking, inflammation and cell death. Prog Neurobiol 130: 86-120.
Rubio-Perez JM, Morillas-Ruiz JM. 2012. A review: inflammatory process in Alzheimer's disease, role of cytokines. ScientificWorldJournal 2012: 756357.
Sanchez-Guajardo V, Febbraro F, Kirik D, Romero-Ramos M. Microglia acquire distinct activation profiles depending on the degree of alpha-synuclein neuropathology in a rAAV based model of Parkinson's disease. PLoS One. 2010 Jan 20;5(1):e8784.
Sandstrom von Tobel J, Zoia D, Althaus J, Antinori P, Mermoud J, Pak HS, et al. 2014. Immediate and delayed effects of subchronic Paraquat exposure during an early differentiation stage in 3D-rat brain cell cultures. Toxicol Lett. 10.1016/j.toxlet.2014.02.001
Shan S, Hong-Min T, Yi F, Jun-Peng G, Yue F, Yan-Hong T, et al. 2011. New evidences for fractalkine/CX3CL1 involved in substantia nigral microglial activation and behavioral changes in a rat model of Parkinson's disease. Neurobiol Aging 32(3): 443-458.
Streit WJ, Conde J, Harrison JK. 2001. Chemokines and Alzheimer's disease. Neurobiol Aging 22: 909-913.
Sung YH, Kim SC, Hong HP, Park CY, Shin MS, Kim CJ, et al. 2012. Treadmill exercise ameliorates dopaminergic neuronal loss through suppressing microglial activation in Parkinson's disease mice. Life sciences 91(25-26): 1309-1316.
Tansey MG, Goldberg MS. 2009. Neuroinflammation in Parkinson's disease: Its role in neuronal death and implications for therapeutic intervention. Neurobiol Dis.
Teismann P, Sathe K, Bierhaus A, Leng L, Martin HL, Bucala R, et al. 2012. Receptor for advanced glycation endproducts (RAGE) deficiency protects against MPTP toxicity. Neurobiol Aging 33(10): 2478-2490.
Thundyil J, Lim KL. 2014. DAMPs and Neurodegeneration. Ageing research reviews.
Villa P, van Beek J, Larsen AK, Gerwien J, Christensen S, Cerami A, Brines M, Leist M, Ghezzi P, Torup L. Reduced functional deficits, neuroinflammation, and secondary tissue damage after treatment of stroke by nonerythropoietic erythropoietin derivatives. J Cereb Blood Flow Metab. 2007 Mar;27(3):552-63
Walsh S, Finn DP, Dowd E (2011) Time-course of nigrostriatal neurodegeneration and neuroinflammation in the 6-hydroxydopamine-induced axonal and terminal lesion models of Parkinson’s disease in the rat. Neuroscience 175:251–261.
Wang XJ, Zhang S, Yan ZQ, Zhao YX, Zhou HY, Wang Y, et al. 2011. Impaired CD200-CD200R-mediated microglia silencing enhances midbrain dopaminergic neurodegeneration: roles of aging, superoxide, NADPH oxidase, and p38 MAPK. Free Radic Biol Med 50(9): 1094-1106.
Zhang S, Wang XJ, Tian LP, Pan J, Lu GQ, Zhang YJ, et al. 2011. CD200-CD200R dysfunction exacerbates microglial activation and dopaminergic neurodegeneration in a rat model of Parkinson's disease. J Neuroinflammation 8: 154.
Zhang XY, Chen L, Yang Y, Xu DM, Zhang SR, Li CT, et al. 2014. Regulation of rotenone-induced microglial activation by 5-lipoxygenase and cysteinyl leukotriene receptor 1. Brain Res 1572: 59-71.